TSPY1 (testis specific protein Y-linked 1)
Homo sapiens, PhosphoSitePlus regulatory sites

Protein type: Cancer Testis Antigen (CTA)
UniProt: Q01534

Modified sites with a known effect (1):
- T300 phosphorylation: PPEEGTEtSGDSQLL | function: protein stabilization; intracellular localization | note: important for the nuclear transport | PMID 16426576
